Organism: Escherichia coli K-12 MG1655
EC: 4.7.1.1
General function: organic phosphonate catabolic process
Specific function: Catalyzes the breakage of the C-P bond in alpha-D-ribose 1-methylphosphonate 5-phosphate (PRPn) forming alpha-D-ribose 1,2-cyclic phosphate 5-phosphate (PRcP).

## Pathways
methylphosphonate degradation I (PW002065); Phosphonate and phosphinate metabolism (ec00440)

## Metabolites
alpha-D-Ribose 1,2-cyclic phosphate 5-phosphate; alpha-D-Ribose 1-methylphosphonate 5-phosphate; Methane

## Gene Ontology
Function: 4 iron, 4 sulfur cluster binding; alkylphosphonate transport; lyase activity; metal ion binding; organic phosphonate catabolic process

Protein: Alpha-D-ribose 1-methylphosphonate 5-phosphate C-P lyase (phnJ, b4098, UniProt P16688)